SEED subsystem: Acyl-CoA thioesterase II

Acyl-CoA thioesterase II is an Acyl-CoA thioesterase that is very different from Acyl-CoA thioesterase in both sequence and structure. Its precise role is not fully known, but it seems specific for short to medium length 3-hyroxy acyl chains (perhaps 3-hydroxybutyric acid to 3-hydroxydecanoic acid). It has been proposed that it is present to purify the pool of acyl-CoA.

Mycobacteria and relatives seem to have a large number quite similar paralogs.

It has a few distant paralogs, which might be associated with the synthesis of particular compounds.